Organism: Homo sapiens
Source: DisGeNet, disease

Members (5):
1. CSF3, GNRH1, IFNA2, IL6, OXT

Category: Periorbital Headache